# Sin3-Hdac1-Sds3 complex

Organism: Mus musculus
Source: CORUM
Purification: anti bait coimmunoprecipitation;  anti tag coimmunoprecipitation
Reference: PMID 11909966

Subunits (3):
- Hdac1 (histone deacetylase 1): Histone deacetylase 1
- Sin3b (transcriptional regulator, SIN3B (yeast)): Paired amphipathic helix protein Sin3b 
- Suds3 (suppressor of defective silencing 3 homolog (S. cerevisiae)): Sin3 histone deacetylase corepressor complex component SDS3

Functions: DNA topological change; negative regulation of transcription, DNA-templated; RNA biosynthetic process; protein acetylation; protein deacetylation; chromosome organization; nucleus
